Glycine biosynthesis in Nitrobacter winogradskyi (strain ATCC 25391 / DSM 10237 / CIP 104748 / NCIMB 11846 / Nb-255)

Class: Amino-acid biosynthesis

Sub-pathway: glycine from L-serine
Step 1 of 1: Serine hydroxymethyltransferase, gene glyA (Nwi_1727), UniProt Q3SRV3, EC 2.1.2.1
  (6R)-5,10-methylene-5,6,7,8-tetrahydrofolate + glycine + H2O = (6S)-5,6,7,8-tetrahydrofolate + L-serine [RHEA:15481]
  Cofactors: pyridoxal 5'-phosphate
  Location: Cytoplasm
  Evidence for the pathway: by sequence model
